Compound: Vitamin D2
KEGG compound C05441
Also called: Ergocalciferol

Properties:
Formula: C28H44O
Exact mass: 396.3392
Mol weight: 396.65

Reactions:
Ergosterol + hn <=> Vitamin D2 (R03677)

Pathways:
Steroid biosynthesis (map00100)
Metabolic pathways (map01100)
Biosynthesis of secondary metabolites (map01110)

Modules:
Ergocalciferol biosynthesis, FPP => ergosterol/ergocalciferol (M00102)

Classification:
Compounds with biological roles > Vitamins and cofactors > Vitamins > Fat-soluble vitamins
Lipids > ST  Sterol lipids > ST03 Secosteroids > ST0301 Vitamin D2 and derivatives

Comment:
Same as: D00187

Cross-references:
CAS: 50-14-6
PubChem: 7803
LIPIDMAPS: LMST03010001
PDB-CCD: D2V[PDBj]
NIKKAJI: J1.907K
